Abieta-7,13-dien-18,18-diol (cpd31036) in ModelSEED biochemistry

formula C20H32O2, charge 0, mass 304.2402; SMILES CC(C)C1=CC2=CC[C@@H]3[C@](C)(CCC[C@@]3(C)C(O)O)[C@H]2CC1; InChIKey CPTVDNMRGYWJCH-ONCXSQPRSA-N

KEGG C20329; ChEBI 63668

Formed in:
- NADPH + O2 + H+ + Abietol => H2O + NADP + Abieta-7,13-dien-18,18-diol (rxn39992)
- O2 + Abietol + reduced [NADPH--hemoprotein reductase] <=> H2O + H+ + Abieta-7,13-dien-18,18-diol + oxidized [NADPH--hemoprotein reductase] (rxn50045)
Consumed in:
- Abieta-7,13-dien-18,18-diol <=> H2O + Abietal (rxn39993)